Or8k41 (MGI:MGI:3030062)
Organism: Mus musculus
Type: Gene Ontology causal activity model

Annotated activities:
- Or8k41 acts causally upstream of or within sensory perception of smell [sequence alignment: PMID 14611657]
- Or8k41 acts causally upstream of or within G protein-coupled receptor signaling pathway [sequence alignment: PMID 14611657]
- Or8k41 has olfactory receptor activity [sequence alignment: PMID 14611657]
Other statements:
- Or8k41 (located in membrane) [sequence alignment: PMID 14611657]